Organism: Prochlorococcus marinus (strain MIT 9301)

Sub-pathway: N-acetyl-alpha-D-glucosamine 1-phosphate from alpha-D-glucosamine 6-phosphate (route II)
Step 2 of 2: Bifunctional protein GlmU, gene glmU (P9301_06371), UniProt A3PBY5, EC 2.7.7.23, 2.3.1.157
  alpha-D-glucosamine 1-phosphate + acetyl-CoA = N-acetyl-alpha-D-glucosamine 1-phosphate + CoA + H(+) [RHEA:13725]
  N-acetyl-alpha-D-glucosamine 1-phosphate + UTP + H(+) = UDP-N-acetyl-alpha-D-glucosamine + diphosphate [RHEA:13509]
  Cofactors: Mg(2+)
  Location: Cytoplasm
  Function: Catalyzes the last two sequential reactions in the de novo biosynthetic pathway for UDP-N-acetylglucosamine (UDP-GlcNAc). The C-terminal domain catalyzes the transfer of acetyl group from acetyl coenzyme A to glucosamine-1-phosphate (GlcN-1-P) to produce N-acetylglucosamine-1-phosphate (GlcNAc-1-P), which is converted into UDP-GlcNAc by the transfer of uridine 5-monophosphate (from uridine 5-triphosphate), a reaction catalyzed by the N-terminal domain.
  Evidence for the pathway: by sequence model

Sub-pathway: UDP-N-acetyl-alpha-D-glucosamine from N-acetyl-alpha-D-glucosamine 1-phosphate
Step 1 of 1: Bifunctional protein GlmU, gene glmU (P9301_06371), UniProt A3PBY5, EC 2.7.7.23, 2.3.1.157
  alpha-D-glucosamine 1-phosphate + acetyl-CoA = N-acetyl-alpha-D-glucosamine 1-phosphate + CoA + H(+) [RHEA:13725]
  N-acetyl-alpha-D-glucosamine 1-phosphate + UTP + H(+) = UDP-N-acetyl-alpha-D-glucosamine + diphosphate [RHEA:13509]
  Cofactors: Mg(2+)
  Location: Cytoplasm
  Evidence for the pathway: by sequence model

Pathway: UDP-N-acetyl-alpha-D-glucosamine biosynthesis (nucleotide-sugar biosynthesis) in Prochlorococcus marinus (strain MIT 9301).
